Reaction: 1,2-Diacyl-sn-glycerol(16:1(9Z)/14:0) + Phosphatidylcholine(18:2(9Z,12Z)/18:3(6Z,9Z,12Z)) = 1-18:2(9Z,12Z)-2-lysophosphatidylcholine + Triacylglycerol (16:1(9Z)/14:0/18:3(6Z,9Z,12Z))
Not balanced or not checked.
Compounds:
- 1,2-Diacyl-sn-glycerol(16:1(9Z)/14:0) (MNXM1091519; biggM:12dgr1619Z140)
- Phosphatidylcholine(18:2(9Z,12Z)/18:3(6Z,9Z,12Z)) (MNXM1093784; biggM:pc182n6183n6)
- 1-18:2(9Z,12Z)-2-lysophosphatidylcholine (MNXM1091653; biggM:1agpc182)
- Triacylglycerol (16:1(9Z)/14:0/18:3(6Z,9Z,12Z)) (MNXM1094189; biggM:tag1619Z140183n6)

The same reaction in each source database:
- BiGG: 1-18:2(9Z,12Z)-2-lysophosphatidylcholine + Triacylglycerol (16:1(9Z)/14:0/18:3(6Z,9Z,12Z)) = 1,2-Diacyl-sn-glycerol(16:1(9Z)/14:0) + Phosphatidylcholine(18:2(9Z,12Z)/18:3(6Z,9Z,12Z))

Names: Phospholipid: diacylglycerol acyltransferase (16:1(9Z)/14:0/18:3(6Z,9Z,12Z))

Source identifiers: BiGG PLDAGAT_HDE_MYRS_GLNA_PC_5_c
MetaNetX MNXR161408
